Sphingolipid pathway (C26:1 N-acyl substituent) (Sphpathway261)
============================================================

LIPID MAPS Pathway Editor map (mouse macrophage lipidomics).

Serine + Palmitoyl-CoA => 3-keto-sphinganine; enzyme: Sptlc1/Sptlc2
3-keto-sphinganine => Sphinganine + (unlabelled junction in the map); enzyme: Fvt1
Sphinganine => Sphinganine-P; enzyme: Sphk1/Sphk2
Sphinganine-P => hexadecanal + Ethanolamine-P; enzyme: Sgpl1
C26:1DH Cer => DH Ceramide-P; enzyme: Cerk
C26:1DH Cer => C26:1DH Sphingomyelin; enzyme: Tmem23
C26:1DH Cer => C26:1DH GlcCer; enzyme: Ugcg
C26:1DH Cer => DH Gal Ceramide; enzyme: Ugt8a
C26:1DH Cer => C26:1 Cer; enzyme: Degs1/Degs2
C26:1 Cer => Ceramide-P; enzyme: Cerk
C26:1 Cer => Gal Ceramide; enzyme: Ugt8a, Ugt8a
C26:1 Cer => C26:1 GlcCer; enzyme: Ugcg
C26:1DH Sphingomyelin => C26:1DH Cer; enzyme: Smpd1
C26:1 Sphingomyelin => C26:1 Cer; enzyme: Smpd1
C26:1 Cer => Sphingosine; enzyme: Asah1
Sphingosine-P => hexadecanal + Ethanolamine-P; enzyme: Sgpl1
Sphingosine => Sphingosine-P; enzyme: Sphk1/Sphk2
Sphingosine-P => Sphingosine; enzyme: Ppap2a/Ppap2b/Ppap2c
(unlabelled junction in the map) => C26:1DH Cer; enzyme: Lass3
(unlabelled junction in the map) => (unlabelled junction in the map)
C26:1 Cer => C26:1 Sphingomyelin; enzyme: Tmem23